Reaction: glycine (MNXM29) + an acyl-CoA (MNXM729253) = CoA (MNXM727276) + an N-acylglycine (MNXM96375)
Not balanced or not checked.
Compounds:
- glycine (MNXM29; chebi:57305), C2H5NO2, charge 0, SMILES [NH3+]CC(=O)[O-]
- an acyl-CoA (MNXM729253; metacycM:ACYL-COA), C22H31N7O17P3S*, charge -4, SMILES [*]C(=O)SCCNC(=O)CCNC(=O)[C@H](O)C(C)(C)COP(=O)([O-])OP(=O)([O-])OC[C@H]1O[C@@H](N2C=NC3=C2N=CN=C3N)[C@H](O)[C@@H]1OP(=O)([O-])[O-]
- CoA (MNXM727276; chebi:57287), C21H32N7O16P3S, charge -4, SMILES CC(C)(COP(=O)([O-])OP(=O)([O-])OC[C@H]1O[C@@H](N2C=NC3=C2N=CN=C3N)[C@H](O)[C@@H]1OP(=O)([O-])[O-])[C@@H](O)C(=O)NCCC(=O)NCCS
- an N-acylglycine (MNXM96375; chebi:57670), C3H3NO3*, charge -1, SMILES [*]C(=O)NCC(=O)[O-]

The same reaction in each source database:
- MetaCyc: an acyl-CoA + glycine => an N-acylglycine + coenzyme A + H+

Names: glycine N-acyltransferase
EC numbers: 2.3.1.13 (glycine N-acyltransferase)
Source identifiers: MetaCyc GLYCINE-N-ACYLTRANSFERASE-RXN
MetaNetX MNXR146925
